Curated chemical-gene interactions, Comparative Toxicogenomics Database
Organism: Gobiocypris rarus

Effects on cell and tissue processes:
- [bisphenol A results in increased the compound metabolic process] which results in increased abundance of the compound, in Testis (PMID 27474941)

Compound: NADP (MeSH D009249)
